Ggt1, gamma-glutamyltransferase 1 (Mus musculus)
================================================

Lipid-related gene in the LIPID MAPS Proteome Database (LMP000270). Gene ID 14598. UniProt Q4FK56.

Synonyms: CD224; GGT; GGT 1; GGT-1; Ggtp; dwg
Map Location: 10 C1 10
GO function: gamma-glutamyltransferase activity (TAS)
GO process: glutathione metabolic process (TAS); spermatogenesis (IMP)
GO component: integral component of plasma membrane (TAS); membrane-bounded vesicle (IDA)
Domains: Gamma-glutamyltranspeptidase; Nucleophile aminohydrolases, N-terminal